Reaction: ACTN [side 1] + H(+) [side 2] + ADP [side 2] + phosphate [side 2] = ACTN [side 2] + ATP [side 2] + H2O [side 2]
Mass and charge balanced. Transport between compartments.
Compounds:
- ACTN (MNXM1137655; seedM:cpd00361), C4H8O2, charge 0, SMILES CC(=O)[C@H](C)O
- H(+) (MNXM1; mnx:PROTON), H, charge 1, SMILES [H+]
- ADP (MNXM40333; chebi:456216), C10H12N5O10P2, charge -3, SMILES NC1=NC=NC2=C1N=CN2[C@@H]1O[C@H](COP(=O)([O-])OP(=O)([O-])[O-])[C@@H](O)[C@H]1O
- phosphate (MNXM9; chebi:43474), HO4P, charge -2, SMILES [H]OP(=O)([O-])[O-]
- ATP (MNXM3; chebi:30616), C10H12N5O13P3, charge -4, SMILES NC1=NC=NC2=C1N=CN2[C@@H]1O[C@H](COP(=O)([O-])OP(=O)([O-])OP(=O)([O-])[O-])[C@@H](O)[C@H]1O
- H2O (WATER; mnx:WATER), H2O, charge 0, SMILES [H]O[H]

The same reaction in each source database:
- ModelSEED: H2O [inside] + ATP [inside] + ACTN [inside] = ADP [inside] + Phosphate [inside] + H+ [inside] + ACTN [outside]

Names: acetoin efflux  via ABC system; ACTNabc1; acetoin efflux via ABC system

Source identifiers: ModelSEED rxn05490
MetaNetX MNXR134961
